human milk oligosaccharide degradation locus of Lactococcus lactis (PUL0582)
============================================================

Experimentally studied polysaccharide utilization locus (dbCAN-PUL).
Substrate: human milk oligosaccharide
Direction: degradation
Organism: Lactococcus lactis
Genome: AM406671.1, 174930-179693
Loci: llmg_0186-llmg_0190
Evidence: NMR, microarray, enzyme activity assay, gene deletion mutant and growth assay
PMID: 22660716
CAZyme families: GH1,GH170
Paper: A specific mutation in the promoter region of the silent cel cluster accounts for the appearance of lactose-utilizing Lactococcus lactis MG1363. 22660716, Appl Environ Microbiol. 2012 Aug;78(16):5612-21. doi: 10.1128/AEM.00455-12. Epub 2012 Jun 1.

The Lactococcus lactis laboratory strain MG1363 has been described to be unable to utilize lactose. However, in a rich medium supplemented with lactose as the sole carbon source, it starts to grow after prolonged incubation periods. Transcriptome analyses showed that L. lactis MG1363 Lac(+) cells expressed celB, encoding a putative cellobiose-specific phosphotransferase system (PTS) IIC component, which is normally silent in MG1363 Lac(-) cells. Nucleotide sequence analysis of the cel cluster of a Lac(+) isolate revealed a change from one of the guanines to adenine in the promoter region. We showed here that one particular mutation, taking place at increased frequency, accounts for the lactose-utilizing phenotype occurring in MG1363 cultures. The G-to-A transition creates a -10 element at an optimal distance from the -35 element. Thus, a fully active promoter is created, allowing transcription of the otherwise cryptic cluster. Nuclear magnetic resonance (NMR) spectroscopy results show that MG1363 Lac(+) uses a novel pathway of lactose utilization.

Genes in order:

llmg_0186, 1-1092 (+): CAZyme, GH170
llmg_0187 (celB), 1192-2676 (+): transporter, TC 4.A.3.2.4
llmg_0188, 2802-3008 (+): hypothetical protein predicted by Glimmer/Critica
llmg_0189, 3005-3199 (+): hypothetical protein predicted by Glimmer/Critica
llmg_0190 (bglS), 3328-4764 (+): CAZyme, GH1